Caption: ATP metabolism and synthesis via the cytosolic purine salvage pathway. Under conditions of energy depletion, ATP is metabolized to adenosine (Ado), inosine (Ino), hypoxanthine (HX) and xanthine (X), which can, via equilibrative transporters, leave cells and enter the bloodstream. Direct cellular release of ATP and subsequent extracellular metabolism by ectonucleotidases (not shown) provides another source of extracellular adenosine and purine loss to the bloodstream. Purine salvage (green arrows) restores adenine nucleotide levels via adenine phosphoribosyl‐transferase (APRT, EC 2.4.2.7; adenine to AMP) and hypoxanthine phosphoribosyl‐transferase (HPRT, EC 2.4.2.8; hypoxanthine to inosine monophosphate, IMP). This reaction requires 5‐phosphoribosyl‐1‐pyrophosphate (PRPP), a product of the pentose phosphate pathway that gives rise to ribose‐5‐phosphate, which can also arise from the isomerization of inosine‐derived ribose‐1‐phosphate (Rib‐1‐P) by phosphopentomutase (EC 5.4.2.7), and the action of ribokinase (EC 2.7.1.15) on D‐ribose. Creatine can be converted to phosphocreatine (PCr), which acts as a phosphate donor to ADP to regenerate ATP, thus buffering ATP levels and preventing accumulation of ATP metabolites. 1, ATPases; 2, adenylate kinase (EC 2.7.4.3); 3, cytosolic 5′nucleotidase (EC 3.1.3.5); 4, adenosine kinase (EC 2.7.1.20); 5, adenosine deaminase (EC 3.5.4.4); 6, purine nucleoside phosphorylase (EC 2.4.2.1); 7, xanthine oxidase (EC 1.17.3.2); 8, ribokinase (EC 2.7.1.15); 9, phosphoribosylpyrophosphate synthetase (EC 2.7.6.1); 10, adenylosuccinate synthetase (EC 6.3.4.4); 11, adenylosuccinate lyase (EC 4.3.2.2); 12, creatine kinase (EC 2.7.3.2). H2O2, hydrogen peroxide; UA, uric acid. Colour coding for creatine (red) and D‐ribose/adenine (blue) are used throughout the data figures.
Paper: The combination of ribose and adenine promotes adenosine release and attenuates the intensity and frequency of epileptiform activity in hippocampal slices: Evidence for the rapid depletion of cellular ATP during electrographic seizures. Jessicka Hall, et al. J Neurochem. 2018 Oct;147(2):178-189. PMC6220757, F1
Pathway figure: ATP metabolism and synthesis via the cytosolic purine salvage pathway
